Target: ZRSR2P1
Organism: Homo sapiens
Identifier: Q15695
Protein name: U2 small nuclear ribonucleoprotein auxiliary factor 35 kDa subunit-related protein 1

Regulation collected from pathway and interaction resources:
- FOXP3 (Forkhead box protein P3) regulates transcription of ZRSR2P1 [HTRIdb; PMID 20554955]
- Binding partners, no direction known: ZRSR2 [HINT, HuRI, IntAct; PMID 33961781, 32296183]

Intercellular roles and location: intracellular